Protein: NME1 (NME/NM23 nucleoside diphosphate kinase 1)
Species: Homo sapiens
Database: PhosphoSitePlus regulatory sites
Protein type: EC 2.7.4.6; KINASE; Kinase, nucleoside diphosphate; Kinase, other; Nucleotide Metabolism - purine; Nucleotide Metabolism - pyrimidine; Protein kinase, histidine; Tumor suppressor
UniProt: P15531

Modified sites with a known effect (4):
- S44 phosphorylation: GLKFMQAsEDLLKEH | domain NDK | process: cell growth, altered | note: inhibits colony formation in soft agar | PMID 12859952
- K56 acetylation: KEHYVDLkDRPFFAG | domain NDK | function: protein stabilization; molecular association, regulation | process: cell motility, inhibited | protein binding: FBXO24 (disrupted) | PMID 25582197
- K85 ubiquitylation: WEGLNVVkTGRVMLG | domain NDK | function: protein degradation | process: cell motility, induced | PMID 25582197
- S120 phosphorylation: GRNIIHGsDSVESAE | domain NDK | function: molecular association, regulation; protein conformation; enzymatic activity, induced | process: cell growth, altered | protein binding: PRUNE (induced) | note: inhibits colony formation in soft agar | PMID 10602478; 12859952; 17155928; 9038158
